Relations of Homo sapiens GRAP2 in NCI Pathway Interaction Database, through Pathway Commons
Pathway Commons derived these pairs by rule from the database's reactions. Any PMIDs belong to those reactions, and may not test the pair.

GRAP2 catalyses a step that follows the step catalysed by PIP5K1A [PMID 1374684, 1381348, 1652056, 1708307, 2466336, 2833705 and 182 more]; PIP5K1B [PMID 1374684, 1381348, 1652056, 1708307, 2466336, 2833705 and 185 more]; PIP5K1C [PMID 1374684, 1381348, 1652056, 1708307, 2466336, 2833705 and 185 more].
GRAP2 catalyses a step that precedes the step catalysed by CSF2 [PMID 1652056, 7556092, 7982920, 8052307, 8643691, 9029085 and 34 more]; CSF2RA [PMID 1652056, 7556092, 7982920, 8052307, 8643691, 9029085 and 34 more]; CSF2RB [PMID 1652056, 7556092, 7982920, 8052307, 8643691, 9029085 and 34 more]; INPP5D [PMID 1374684, 1381348, 1652056, 2466336, 2833705, 7543144 and 164 more]; INPPL1 [PMID 1374684, 1381348, 1652056, 2466336, 2833705, 7543144 and 164 more].